Organism: Homo sapiens

Regulation collected from pathway and interaction resources:
- ATM (Serine-protein kinase ATM) activates [this gene product] [ACSN, Kinexus, NCI-PID, PhosphoSite, SIGNOR, Wang, iPTMnet; PMID 15140942, 18855897, 20506250, 21614932, 17396146, 10848581]
- MAP2K3 (Dual specificity mitogen-activated protein kinase kinase 3) acts on [this gene product] [HPRD, PhosphoPoint; PMID 10497253, 9786855]
- MARK1 (Serine/threonine-protein kinase MARK1) acts on [this gene product] [HPRD, PhosphoPoint; PMID 14517247, 14976552]
- STK24 (Serine/threonine-protein kinase 24) acts on [this gene product] [PhosphoSite; PMID 25456499]
- AR (Androgen receptor) regulates transcription of [this gene product] [HTRIdb; PMID 20610535]
- Small molecules without a cited paper, each acts on [this gene product]: 10113978, 216239, 25141092, 3062316, 5291, 5330286 [CancerDrugsDB]
- Phosphorylation at Thr440 by STK24 [PhosphoSite]
- Phosphorylation at Thr643 by ATM [KEA, NCI-PID, PhosphoSite, SIGNOR; PMID 17396146, 10848581]
- Phosphorylation at Thr785 by ATM [KEA, NCI-PID, PhosphoSite, SIGNOR; PMID 17396146, 10848581]
- Phosphorylation at Ser990 by ATM [KEA, NCI-PID, PhosphoSite, SIGNOR; PMID 17396146, 10848581]

Intercellular roles and location: intracellular, receptor
SIGNOR pathways: P38 Signaling
SignaLink pathways: Receptor tyrosine kinase

Target: TAOK1
Identifier: Q7L7X3
Protein name: Serine/threonine-protein kinase TAO1